One subsystem of Goffin2010_L_plantarum_Metabolism (BioModels MODEL1011090000), a genome-scale metabolic model of Lactiplantibacillus plantarum: 99 reactions and 93 genes.

1. 2 methylbutanal transport
   2 Methylbutanal [cytosol] ⇌ 2 Methylbutanal [extra_organism]

2. 2 methylbutanoic acid transport H symport
   2 methyl butanoic acid [cytosol] + H [cytosol] ⇌ 2 methyl butanoic acid [extra_organism] + H [extra_organism]

3. 2 methylbutanol transport
   2 methylbutanol [cytosol] ⇌ 2 methylbutanol [extra_organism]

4. 2 methylpropanal transport
   2 methylpropanal [cytosol] ⇌ 2 methylpropanal [extra_organism]

5. 2 methylpropanoic acid transport H symport
   2 methylpropanoic acid [cytosol] + H [cytosol] ⇌ 2 methylpropanoic acid [extra_organism] + H [extra_organism]

6. 2 methylpropanol transport
   2 methylpropanol [cytosol] ⇌ 2 methylpropanol [extra_organism]

7. L 2 hydroxyisocaproate transport H symport
   L 2 hydroxyisocaproate [cytosol] + H [cytosol] ⇌ L 2 hydroxyisocaproate [extra_organism] + H [extra_organism]

8. 3 methylbutanal transport
   3 methylbutanal [cytosol] ⇌ 3 methylbutanal [extra_organism]

9. 3 methylbutanoic acid transport H symport
   3 methylbutanoic acid [cytosol] + H [cytosol] ⇌ 3 methylbutanoic acid [extra_organism] + H [extra_organism]

10. 3 methylbutanol transport
   3 methylbutanol [cytosol] ⇌ 3 methylbutanol [extra_organism]

11. acetaldehyde reversible transport
   Acetaldehyde [extra_organism] ⇌ Acetaldehyde [cytosol]

12. N acetylgalactosamine PTS
   Phosphoenolpyruvate [cytosol] + N Acetyl D galactosamine [extra_organism] → N acetylgalactosamine 6 phosphate [cytosol] + Pyruvate [cytosol]
   Genes: (lp_2647 and lp_2648 and lp_2649 and lp_2650) and lp_1273 and lp_1274

13. pyruvate reversible transport via proton symport
   H [extra_organism] + Pyruvate [extra_organism] ⇌ H [cytosol] + Pyruvate [cytosol]

14. N Acetyl D glucosamine transport via PEPPyr PTS
   Phosphoenolpyruvate [cytosol] + N Acetyl D glucosamine [extra_organism] → N Acetyl D glucosamine 6 phosphate [cytosol] + Pyruvate [cytosol]
   Genes: (lp_2531 and lp_1273 and lp_1274) or (lp_2969 and lp_1273 and lp_1274)

15. R acetoin diffusion
   R Acetoin [extra_organism] ⇌ R Acetoin [cytosol]

16. acetate transport inout via proton symport
   Acetate [extra_organism] + H [extra_organism] ⇌ Acetate [cytosol] + H [cytosol]

17. adenine transport via proton symport reversible
   Adenine [extra_organism] + H [extra_organism] ⇌ Adenine [cytosol] + H [cytosol]
   Genes: lp_3374

18. 2 Aminoethyl phosphonate AEP transport via ABC system
   ATP [cytosol] + H2O [cytosol] + 2 Aminoethyl phosphonate [extra_organism] → 2 Aminoethyl phosphonate [cytosol] + ADP [cytosol] + H [cytosol] + Phosphate [cytosol]
   Genes: (lp_0714 and lp_0715 and lp_0713) or (lp_0714 and lp_0715 and lp_0712)

19. L alanine transport inout via proton symport
   L Alanine [extra_organism] + H [extra_organism] ⇌ L Alanine [cytosol] + H [cytosol]

20. L alanine transport in via proton symport
   L Alanine [extra_organism] + H [extra_organism] → L Alanine [cytosol] + H [cytosol]

21. L arabinoase extracellular transport
   L Arabinose [extra_organism] ⇌ L Arabinose [cytosol]
   Genes: lp_3557

22. L arginine transport in via proton symport
   L Arginine [extra_organism] + H [extra_organism] ⇌ L Arginine [cytosol] + H [cytosol]

23. L asparagine transport in via proton symport
   L Asparagine [extra_organism] + H [extra_organism] → L Asparagine [cytosol] + H [cytosol]

24. L aspartate transport in via proton symport
   L Aspartate [extra_organism] + H [extra_organism] → L Aspartate [cytosol] + H [cytosol]

25. L aspartate transport in via proton symport
   L Aspartate [extra_organism] + H [extra_organism] ⇌ L Aspartate [cytosol] + H [cytosol]

26. R R butanediol transport inout via diffusion reversible
   R R 2 3 Butanediol [cytosol] ⇌ R R 2 3 Butanediol [extra_organism]

27. Biotin uptake
   Biotin [extra_organism] + H [extra_organism] → Biotin [cytosol] + H [cytosol]

28. benzaldehyde transport
   Benzaldehyde [cytosol] ⇌ Benzaldehyde [extra_organism]

29. cellobiose transport via PEPPyr PTS
   Phosphoenolpyruvate [cytosol] + cellobiose [extra_organism] → 6 Phospho beta D glucosyl 1 4 D glucose [cytosol] + Pyruvate [cytosol]
   Genes: (((lp_3008 and lp_3009 and lp_3010) or (lp_2780 and lp_2781)) and lp_1273 and lp_1274) or (lp_1273 and lp_1274)

30. choline transport via ABC system
   ATP [cytosol] + H2O [cytosol] + Choline [extra_organism] → ADP [cytosol] + Choline [cytosol] + H [cytosol] + Phosphate [cytosol]
   Genes: (lp_0367 and lp_0368) or (lp_1607 and lp_1608 and lp_1609 and lp_1610)

31. citrate transport inout via proton symport
   Citrate [extra_organism] + H [extra_organism] ⇌ Citrate [cytosol] + H [cytosol]
   Genes: lp_0594

32. CO2 transport out via diffusion
   CO2 [extra_organism] ⇌ CO2 [cytosol]

33. cytosine transport inout via proton symporter
   Cytosine [extra_organism] + H [extra_organism] ⇌ Cytosine [cytosol] + H [cytosol]
   Genes: lp_3374

34. L cysteine transport in via proton symport
   L Cysteine [extra_organism] + H [extra_organism] → L Cysteine [cytosol] + H [cytosol]

35. Dihydroxyacetone transport via facilitated diffusion
   Dihydroxyacetone [extra_organism] ⇌ Dihydroxyacetone [cytosol]
   Genes: lp_0171

36. diacetyl diffusion
   Diacetyl [cytosol] ⇌ Diacetyl [extra_organism]

37. deoxyribose transport in via proton symporter
   Deoxyribose [extra_organism] + H [extra_organism] → Deoxyribose [cytosol] + H [cytosol]
   Genes: lp_0498

38. ethanol transport inout via diffusion
   Ethanol [extra_organism] ⇌ Ethanol [cytosol]

39. formate transport in via proton symport
   Formate [extra_organism] + H [extra_organism] ⇌ Formate [cytosol] + H [cytosol]

40. D fructose transport via PEPPyr PTS
   Phosphoenolpyruvate [cytosol] + D Fructose [extra_organism] → D Fructose 1 phosphate [cytosol] + Pyruvate [cytosol]
   Genes: lp_2097 and lp_1273 and lp_1274

41. 4 aminobutyrate transport inout via proton symport
   4 Aminobutanoate [extra_organism] + H [extra_organism] ⇌ 4 Aminobutanoate [cytosol] + H [cytosol]

42. D gluconate transport via proton symport reversible
   D Gluconate [extra_organism] + H [extra_organism] ⇌ D Gluconate [cytosol] + H [cytosol]
   Genes: lp_1249

43. D glucose transport via PEPPyr PTS
   Phosphoenolpyruvate [cytosol] + D Glucose [extra_organism] → D Glucose 6 phosphate [cytosol] + Pyruvate [cytosol]
   Genes: (lp_2531 and lp_1273 and lp_1274) or ((lp_3520 and lp_3522) and lp_1273 and lp_1274)

44. L glutamine transport via ABC system, EC 3.6.3.21
   ATP [cytosol] + H2O [cytosol] + L Glutamine [extra_organism] → ADP [cytosol] + L Glutamine [cytosol] + H [cytosol] + Phosphate [cytosol]
   Genes: (lp_0802 and lp_0803) or (lp_2312 and lp_2313 and lp_2314) or (lp_2110 and lp_2111) or (lp_0878 and lp_0881 and lp_0882 and lp_0883)

45. L glutamate transport in via proton symport
   L Glutamate [extra_organism] + H [extra_organism] → L Glutamate [cytosol] + H [cytosol]
   Genes: lp_2818

46. glycine betaine transport via ABC system
   ATP [cytosol] + H2O [cytosol] + Glycine betaine [extra_organism] → ADP [cytosol] + Glycine betaine [cytosol] + H [cytosol] + Phosphate [cytosol]
   Genes: (lp_0367 and lp_0368) or (lp_1607 and lp_1608 and lp_1609 and lp_1610)

47. betaine glycine betaine transport inout via proton symport
   Glycine betaine [extra_organism] + H [extra_organism] ⇌ Glycine betaine [cytosol] + H [cytosol]
   Genes: lp_3324

48. glycolate transport via proton symport reversible
   Glycolate [extra_organism] + H [extra_organism] ⇌ Glycolate [cytosol] + H [cytosol]

49. glycine transport in via proton symport
   Glycine [extra_organism] + H [extra_organism] → Glycine [cytosol] + H [cytosol]

50. glycine transport inout via proton symport
   Glycine [extra_organism] + H [extra_organism] ⇌ Glycine [cytosol] + H [cytosol]

51. guanine transport in via proton symport
   Guanine [extra_organism] + H [extra_organism] → Guanine [cytosol] + H [cytosol]
   Genes: lp_3374 or lp_0848

52. H2O transport via diffusion
   H2O [extra_organism] ⇌ H2O [cytosol]

53. L histidine transport in via proton symport
   H [extra_organism] + L Histidine [extra_organism] → H [cytosol] + L Histidine [cytosol]

54. hydroxyphenyl lactate transport H symport
   R 3 4 Hydroxyphenyl lactate [cytosol] + H [cytosol] ⇌ R 3 4 Hydroxyphenyl lactate [extra_organism] + H [extra_organism]

55. hypoxanthine transport in via proton symport
   H [extra_organism] + Hypoxanthine [extra_organism] → H [cytosol] + Hypoxanthine [cytosol]
   Genes: lp_0848

56. L isoeucine transport inout via proton symport
   H [extra_organism] + L Isoleucine [extra_organism] ⇌ H [cytosol] + L Isoleucine [cytosol]
   Genes: lp_3185 or lp_0399 or lp_2213 or lp_3466

57. inosine transport in via proton symport reversible
   H [extra_organism] + Inosine [extra_organism] ⇌ H [cytosol] + Inosine [cytosol]

58. lactose transport inout via proton symport
   H [extra_organism] + Lactose [extra_organism] ⇌ H [cytosol] + Lactose [cytosol]
   Genes: lp_3468 or lp_3486

59. L leucine transport inout via proton symport
   H [extra_organism] + L Leucine [extra_organism] ⇌ H [cytosol] + L Leucine [cytosol]
   Genes: lp_3185 or lp_0399 or lp_2213 or lp_3466

60. maltose transport via ABC system, EC 3.6.3.19
   ATP [cytosol] + H2O [cytosol] + Maltose [extra_organism] → ADP [cytosol] + H [cytosol] + Maltose [cytosol] + Phosphate [cytosol]
   Genes: (lp_0175 and lp_0176 and lp_0177 and lp_0178) or lp_0180

61. malate symporter
   H [extra_organism] + L Malate [extra_organism] ⇌ H [cytosol] + L Malate [cytosol]
   Genes: lp_2829 or lp_1119 or lp_0594

62. D mannose transport via PEPPyr PTS
   Phosphoenolpyruvate [cytosol] + D Mannose [extra_organism] → D Mannose 6 phosphate [cytosol] + Pyruvate [cytosol]
   Genes: ((lp_0576 and lp_0577 and lp_0586 and lp_0587) or (lp_0575 and lp_0576 and lp_0577)) and lp_1273 and lp_1274

63. Methional transport
   Methional [cytosol] ⇌ Methional [extra_organism]

64. L methionine transport in via proton symport
   H [extra_organism] + L Methionine [extra_organism] → H [cytosol] + L Methionine [cytosol]

65. L methionine transport inout via proton symport
   H [extra_organism] + L Methionine [extra_organism] ⇌ H [cytosol] + L Methionine [cytosol]

66. mannitol transport via PEPPyr PTS
   Phosphoenolpyruvate [cytosol] + D Mannitol [extra_organism] → D Mannitol 1 phosphate [cytosol] + Pyruvate [cytosol]
   Genes: ((lp_0230 and lp_0232) and lp_1273 and lp_1274) or (lp_1273 and lp_1274)

67. manganese transport via ABC system, EC 3.6.3.35
   ATP [cytosol] + H2O [cytosol] + Mn2 [extra_organism] → ADP [cytosol] + H [cytosol] + Mn2 [cytosol] + Phosphate [cytosol]
   Genes: lp_1919 or lp_1097 or lp_1096 or lp_1095

68. Nicotinic acid uptake
   Nicotinate [extra_organism] → Nicotinate [cytosol]

69. nitrite transport out via proton antiport
   Nitrite [cytosol] + H [extra_organism] → H [cytosol] + Nitrite [extra_organism]
   Genes: lp_1481

70. nitrate transport via ABC system
   ATP [cytosol] + H2O [cytosol] + Nitrate [extra_organism] → ADP [cytosol] + H [cytosol] + Nitrate [cytosol] + Phosphate [cytosol]
   Genes: lp_2076 and lp_2077

71. O2 transport in via diffusion
   O2 [extra_organism] ⇌ O2 [cytosol]

72. Orotic acid transport inout via proton symporter
   H [extra_organism] + Orotate [extra_organism] ⇌ H [cytosol] + Orotate [cytosol]

73. para aminobenzoic acid transport
   4 Aminobenzoate [extra_organism] ⇌ 4 Aminobenzoate [cytosol]

74. phenylacetaldehyde transport
   Phenylacetaldehyde [cytosol] ⇌ Phenylacetaldehyde [extra_organism]

75. pyridoxin transport via proton symport
   H [extra_organism] + Pyridoxine [extra_organism] → H [cytosol] + Pyridoxine [cytosol]

76. phenylethylalcohol transport
   Phenylethyl alcohol [cytosol] ⇌ Phenylethyl alcohol [extra_organism]

77. Phenol transport
   Phenol [cytosol] ⇌ Phenol [extra_organism]

78. L phenylalanine transport inout via proton symport
   H [extra_organism] + L Phenylalanine [extra_organism] ⇌ H [cytosol] + L Phenylalanine [cytosol]

79. phosphate transport via ABC system, EC 3.6.3.27
   ATP [cytosol] + H2O [cytosol] + Phosphate [extra_organism] → ADP [cytosol] + H [cytosol] + 2 Phosphate [cytosol]
   Genes: lp_0733 and lp_0746 and lp_0747 and lp_0748 and lp_0749 and lp_0750 and lp_0751

80. phosphate transport inout via proton symporter
   H [extra_organism] + Phosphate [extra_organism] ⇌ H [cytosol] + Phosphate [cytosol]

81. Pantothenate reversible transport via proton symport
   H [extra_organism] + R Pantothenate [extra_organism] ⇌ H [cytosol] + R Pantothenate [cytosol]

82. L proline transport in via proton symport
   H [extra_organism] + L Proline [extra_organism] → H [cytosol] + L Proline [cytosol]

83. L proline transport inout via proton symport
   H [extra_organism] + L Proline [extra_organism] ⇌ H [cytosol] + L Proline [cytosol]

84. pyridoxamine transport
   H [extra_organism] + Pyridoxamine [extra_organism] ⇌ H [cytosol] + Pyridoxamine [cytosol]

85. riboflavin transport in via proton symport
   H [extra_organism] + Riboflavin [extra_organism] → H [cytosol] + Riboflavin [cytosol]

86. ribose transport in via proton symporter
   H [extra_organism] + D Ribose [extra_organism] → H [cytosol] + D Ribose [cytosol]
   Genes: lp_3658

87. sulfate transport inout via sodium symport
   Sodium [extra_organism] + Sulfate [extra_organism] ⇌ Sodium [cytosol] + Sulfate [cytosol]
   Genes: lp_1385

88. succinate transporter inout via proton symport
   H [extra_organism] + Succinate [extra_organism] ⇌ H [cytosol] + Succinate [cytosol]

89. sucrose transport via PEPPyr PTS
   Phosphoenolpyruvate [cytosol] + Sucrose [extra_organism] → Pyruvate [cytosol] + Sucrose 6 phosphate [cytosol]
   Genes: ((lp_0185 or lp_3219) and lp_1273 and lp_1274) or ((lp_3520 and lp_3522) and lp_1273 and lp_1274)

90. thymidine transport in via proton symport
   H [extra_organism] + Thymidine [extra_organism] → H [cytosol] + Thymidine [cytosol]
   Genes: lp_3204

91. L threonine transport in via proton symport
   H [extra_organism] + L Threonine [extra_organism] → H [cytosol] + L Threonine [cytosol]

92. trehalose transport via PEPPyr PTS, EC 2.7.1.69
   Phosphoenolpyruvate [cytosol] + Trehalose [extra_organism] → Pyruvate [cytosol] + alpha alpha Trehalose 6 phosphate [cytosol]
   Genes: (lp_0264 and lp_0265) and lp_1273 and lp_1274

93. L tryptophan transport inout via proton symport
   H [extra_organism] + L Tryptophan [extra_organism] ⇌ H [cytosol] + L Tryptophan [cytosol]

94. L tyrosine transport inout via proton symport
   H [extra_organism] + L Tyrosine [extra_organism] ⇌ H [cytosol] + L Tyrosine [cytosol]

95. uracil transport in via proton symport
   H [extra_organism] + Uracil [extra_organism] → H [cytosol] + Uracil [cytosol]
   Genes: lp_2371

96. L valine transport inout via proton symport
   H [extra_organism] + L Valine [extra_organism] ⇌ H [cytosol] + L Valine [cytosol]
   Genes: lp_3185 or lp_0399 or lp_2213 or lp_3466

97. xanthine transport in via proton symport
   H [extra_organism] + Xanthine [extra_organism] → H [cytosol] + Xanthine [cytosol]
   Genes: lp_2710

98. glycerol transport via uniport facilitated diffusion
   Glycerol [extra_organism] → Glycerol [cytosol]
   Genes: lp_1175 or lp_3436 or lp_3463 or lp_0372

99. glycerol transport inout via diffusion reversible
   Glycerol [cytosol] ⇌ Glycerol [extra_organism]

Genes: lp_2647, lp_2648, lp_2649, lp_2650, lp_1273, lp_1274, lp_2531, lp_2969, lp_3374, lp_0714, lp_0715, lp_0713, lp_0712, lp_3557, lp_3008, lp_3009, lp_3010, lp_2780, lp_2781, lp_0367, lp_0368, lp_1607, lp_1608, lp_1609, lp_1610, lp_0594, lp_0171, lp_0498, lp_2097, lp_1249, lp_3520, lp_3522, lp_0802, lp_0803, lp_2312, lp_2313, lp_2314, lp_2110, lp_2111, lp_0878, lp_0881, lp_0882, lp_0883, lp_2818, lp_3324, lp_1175, lp_3436, lp_3463, lp_0372, lp_0848, lp_3185, lp_0399, lp_2213, lp_3466, lp_3468, lp_3486, lp_0175, lp_0176, lp_0177, lp_0178, lp_0180, lp_2829, lp_1119, lp_0576, lp_0577, lp_0586, lp_0587, lp_0575, lp_0230, lp_0232, lp_1919, lp_1097, lp_1096, lp_1095, lp_1481, lp_2076, lp_2077, lp_0733, lp_0746, lp_0747, lp_0748, lp_0749, lp_0750, lp_0751, lp_3658, lp_1385, lp_0185, lp_3219, lp_3204, lp_0264, lp_0265, lp_2371, lp_2710

Subsystem: Transport